# hsa-miR-6755-5p

Organism: Homo sapiens
Source: miRTarBase
Content: experimentally tested microRNA to target interactions; genes are those of the organism named

Weak evidence from HITS-CLIP, PMID 19536157 (1):
RNF115

Weak evidence from HITS-CLIP, PMID 23313552 (1):
SLC30A5

Weak evidence from HITS-CLIP, PMID 23824327 (1):
POU2F2

Weak evidence from HITS-CLIP, PMID 27418678 (1):
EP300

Weak evidence from PAR-CLIP, PMID 20371350 (2):
CKAP2 CSRP3

Weak evidence from PAR-CLIP, PMID 21572407 (3):
- LCOR (ligand dependent nuclear receptor corepressor)
- SAR1A (secretion associated Ras related GTPase 1A)
- HIF1A (hypoxia inducible factor 1 subunit alpha)

Weak evidence from PAR-CLIP, PMID 22012620 (2):
- NANOGNB (NANOG neighbor homeobox)
- NONO (non-POU domain containing octamer binding)

Weak evidence from PAR-CLIP, PMID 22100165 (2):
SRGAP2, VPS50

Weak evidence from PAR-CLIP, PMID 22291592 (1):
PADI1

Weak evidence from PAR-CLIP, PMID 23446348 (3):
- ENO4 (enolase 4)
- MTRNR2L6 (MT-RNR2 like 6 (pseudogene))
- MTRNR2L9 (MT-RNR2 like 9 (pseudogene))

Weak evidence from PAR-CLIP, PMID 23592263 (19):
- ZBTB7B (zinc finger and BTB domain containing 7B)
- AIDA (axin interactor, dorsalization associated)
- FAM217B (family with sequence similarity 217 member B)
- HRK (harakiri, BCL2 interacting protein)
- AHCYL2 (adenosylhomocysteinase like 2)
- KLHDC8B (kelch domain containing 8B)
- ICOSLG (inducible T cell costimulator ligand)
- GNAS (GNAS complex locus)
- TPI1 (triosephosphate isomerase 1)
- ATXN7L3B (ataxin 7 like 3B)
- TNFAIP1 (TNF alpha induced protein 1)
- IFNLR1 (interferon lambda receptor 1)
- LIMD2 (LIM domain containing 2)
- FZD7 (frizzled class receptor 7)
- NDUFA2 (NADH:ubiquinone oxidoreductase subunit A2)
- MDM4 (MDM4 regulator of p53)
- MARCKSL1 (MARCKS like 1)
- BTF3L4 (basic transcription factor 3 like 4)
- ASPH (aspartate beta-hydroxylase)

Weak evidence from PAR-CLIP, PMID 24398324 (4):
BTG2, MTRNR2L10, MTRNR2L3, MTRNR2L8

Weak evidence from PAR-CLIP, PMID 26701625 (11):
ADGRL1, BCL2L1, CBX6, CD44, DUS2, ELFN2, JUNB, NUDT8, PLEKHG5, SLC7A5, SMOX

Weak evidence from PAR-CLIP, PMID 27292025 (2):
GDE1, NDUFAF3
